Carcinogens
Rattus norvegicus, Comparative Toxicogenomics Database, MeSH D002273

Carcinogens results in increased expression of mRNA:
- Actb, Actg1, Alcam, Anxa1, Anxa4, Atp5if1, Capzb, Ccnd1, Cdc42, Cdh1, Cds1, Dusp6, Eif5a, Epcam, Furin, Gata3, Gatm, Gnai2, H3f3b, Hnrnpa1, Kitlg, Krt71, Lgals7, Lsr, Mgp, Mpzl1, Mrc2, Pdgfa, Pgam1, Pkm, Prdx2, Prlr, Psma4, Psme1, Ptn, Ran, Rcn1, Rpl3, Rps14, S100a6, Scd, Sgk1, Snrpd3, Sox9, Spint2, Srsf2, Stat3, Stat5a, Tpm3, Trps1, Tsc22d1, Ube2i, Ucp2, Vamp8 (PMID 16316942)
- Hras (PMID 2228319)

Carcinogens results in decreased expression of mRNA:
- Acsl1, Csn2, Csn3, Fabp4, G0s2, Glycam1, Rbp4, Selenop, Sncg, Tf, Thrsp, Wap (PMID 16316942)
